Curated chemical-gene interactions, Comparative Toxicogenomics Database
Organism: Homo sapiens

Effects on cell and tissue processes:
- [[Acrolein co-treated with methacrylaldehyde co-treated with alpha-pinene co-treated with Ozone] results in increased RNA modification] which results in increased abundance of the compound, in Lung, Cell Line (PMID 32699268)
- [[Air Pollutants results in increased abundance of [Acrolein co-treated with methacrylaldehyde co-treated with alpha-pinene co-treated with Ozone]] which results in increased RNA modification] which results in increased abundance of the compound, in Lung, Cell Line (PMID 32699268)
- [[Volatile Organic Compounds co-treated with Ozone] results in increased RNA modification] which results in increased abundance of the compound, in Lung, Cell Line (PMID 32699268)

Compound: 8-hydroxyguanosine (MeSH C046215)
